FAS pathway and stress induction of HSP regulation
Organism: Pan troglodytes. WikiPathways WP902.
This pathway was inferred from Homo sapiens pathway WP314(r45253)] with a 88% conversion rate.
Classified as: stress response pathway; FasL mediated signaling pathway

This pathway describes the Fas induced apoptosis and interplay with Hsp27 in response to stress.

More info: BioCarta.

Steps of the pathway (the order is not curated; it follows the arrows of the diagram):
1. FASLG is linked to (FADD, CASP10, DAXX, FAF1, FAS)
2. Stress -> ROS (dashed line)
3. CYCS -> (APAF1, CASP9)
4. (APAF1, CASP9) -> CASP3
5. CASP3 is linked to [Apoptosis] + Proteasome
6. CASP3 -> CASP6
7. CASP3 -> PAK1
8. CASP3 -> PARP1 + RB1 + SPTAN1 + PRKDC + DFFA + ARHGDIB
9. CASP6 -> (LMNB1, LMNB2, LMNA)
10. (IL1A, TNF) -> MAPKAPK2 (promoted by Stress; dashed line)
11. DAXX -> MAP2K4
12. MAP2K4 -> MAPK8 (also taking part, side not shown in the drawing: Phosphate)
13. MAPK8 -> JUN (also taking part, side not shown in the drawing: Phosphate)
14. DAXX -> (FADD, CASP10, DAXX, FAF1, FAS)
15. FAF1 -> (FADD, CASP10, DAXX, FAF1, FAS) (inhibited by FAP1)
16. CASP8 -> CASP8 (inhibited by FAP1, CFLAR)
17. CASP8 -> CASP3
18. CASP8 -> CASP7
19. CASP7 -> MAP3K1
20. MAP3K1 -> MAP2K4 (also taking part, side not shown in the drawing: Phosphate)
21. CASP10 -> CASP7
22. Glutathione -| ROS (promoted by HSPB1)
23. CFLAR -| FADD
24. HSPB1 -> HSPB1 (with MAPKAPK2, MAPKAPK3)
25. Ceramide -> MAP3K7
26. MAP3K7 -> MAP2K4 (also taking part, side not shown in the drawing: Phosphate)
27. HSPB1 -> HSPB1
28. HSPB1 -> HSPB1 + Phosphate
29. HSPB1 -> Proteasome
30. Proteasome -> NFK-B Pathway
31. NFK-B Pathway -> Cell Survival
32. (PAK1, PAK2) -> MAP3K1 (also taking part, side not shown in the drawing: Phosphate)
33. DFFB -> DFFB
34. DFFB -> DNA presentation
35. DNA presentation -> [Apoptosis]
36. APAF1 -> APAF1

Gene products (38): SPTAN1, IL1A, FAF1, CASP7, HSPB1, RIPK2, DFFB, PAK1, APAF1, DAXX, MAPKAPK2, CASP8, PARP1, DFFA, ARHGDIB, CYCS, FASLG, FADD, CASP10, RB1, MAPK8, JUN, MAPKAPK3, MAP2K4, CASP6, PAK2, MAP3K7, LMNB1, LMNB2, CASP9, CFLAR, BCL2, MAP3K1, CASP3, TNF, PRKDC, LMNA, FAS

Small molecules: Phosphate, Glutathione, Ceramide

Linked pathways: Apoptosis
Diagram labels: FAS Pathway; Stress Induction of HSP regulation; Extracellular; Cytoplasm; Mitochondria Pathway; 3x-P; Necrosis; Apoptosome; Cut; Nucleus
Notes on components:
- SPTAN1: Interim Symbol: Spna1 predicted and Name: spectrin alpha 1 (predicted)
- RIPK2: receptor (TNFRSF)-interacting serine-threonine kinase 2
- ARHGDIB: Interim Symbol: Arhgdib predicted and Name: Rho, GDP dissociation inhibitor (GDI) beta (predicted)
References:
- Creagh EM et al. (2000) Heat shock proteins--modulators of apoptosis in tumour cells. Leukemia. PMID 10914538